Organism: Saccharolobus islandicus (strain Y.N.15.51 / Yellowstone #2) (Sulfolobus islandicus)

Sub-pathway: (S)-dihydroorotate from bicarbonate
Step 1 of 3: Carbamoyl phosphate synthase large chain, gene carB (YN1551_1339), UniProt C3NH23, EC 6.3.4.16, 6.3.5.5
  hydrogencarbonate + L-glutamine + 2 ATP + H2O = carbamoyl phosphate + L-glutamate + 2 ADP + phosphate + 2 H(+) [RHEA:18633]
  hydrogencarbonate + NH4(+) + 2 ATP = carbamoyl phosphate + 2 ADP + phosphate + 2 H(+) [RHEA:18029]
  Cofactors: Mg(2+), Mn(2+)
  Evidence for the pathway: by sequence model
Step 2 of 3: Aspartate carbamoyltransferase catalytic subunit, gene pyrB (YN1551_1314), UniProt C3NGZ9, EC 2.1.3.2
  carbamoyl phosphate + L-aspartate = N-carbamoyl-L-aspartate + phosphate + H(+) [RHEA:20013]
  Evidence for the pathway: by sequence model

Pathway: UMP biosynthesis via de novo pathway (pyrimidine metabolism) in Saccharolobus islandicus (strain Y.N.15.51 / Yellowstone #2) (Sulfolobus islandicus).
